Organism: Homo sapiens

Regulation collected from pathway and interaction resources:
- ADRM1+PSMA1+PSMA2+PSMA3+PSMA4+PSMA5+PSMA6+PSMA7+PSMB1+PSMB2+PSMB3+PSMB4+PSMB5+PSMB6+PSMB7+PSMC1+PSMC2+PSMC3+PSMC4+PSMC5+PSMC6+PSMD1+PSMD11+PSMD12+PSMD13+PSMD14+PSMD2+PSMD3+PSMD4+PSMD6+PSMD7+PSMD8+SEM1 complex inhibits [this complex] [SIGNOR; PMID 15571818]

Target: N+UBA52
Identifier: complex of P59595_P62987